PADI3: innate immunity interactions
Curated in InnateDB. Organism: Homo sapiens.

- Enzymatic reaction involving PADI3 and FLG2 (enzymatic reaction; PADI3 as enzyme, FLG2 as enzyme target). enzymatic study, PMID 21531719